Candidate Homo sapiens genes, from OCR of the figure and alias matching: IGF1, POMC, AGRP

Caption: Brain insulin resistance. Peripheric insulin reaches its targets in the brain mainly through three approaches: (1) passive extravasation of the fenestrated capillaries and ependymal cells of the median eminence; (2) transcytosis from the blood-brain barrier; (3) tanycyte-mediated transport from cerebrospinal fluid. However, under the overnutrition condition, brain insulin transportation is declined. In the CNS, insulin exerts its effects via central insulin signaling cascade. Insulin binds to insulin-like growth factor 1 (IGF1) or insulin receptors (INSR) expressed on the endothelial cells. After receptors recognition, the phosphoinositide 3-kinase (PI3K)/protein kinase B (Akt) pathway is activated. PI3K converts phosphatidylinositol (3,4)-bisphosphate (PIP2) into phosphatidylinositol (3,4,5)-trisphosphate (PIP3), while Akt promotes the expression of pro-opiomelanocortin (POMC) and represses the expression of agouti-related peptide (AgRP) within the neuron. This brain insulin signaling is impaired during central insulin resistance, which is appeared to be reduced phosphorylation of insulin receptors, insulin receptor substrates, and Akt. AgRP, agouti-related peptide; Akt, protein kinase B; IGF1, insulin-like growth factor; INSR, insulin receptors; PI3K, phosphoinositide 3-kinase; PIP2, phosphatidylinositol (3,4)-bisphosphate; PIP3, phosphatidylinositol (3,4,5)-trisphosphate; POMC, pro-opiomelanocortin.
Paper: Overnutrition Induced Cognitive Impairment: Insulin Resistance, Gut-Brain Axis, and Neuroinflammation. Qin Zhang, et al. Front Neurosci. 2022;16:884579. PMC9298971, F1
Pathway figure: Overnutrition Induced Cognitive Impairment: Insulin Resistance, Gut-Brain Axis, and Neuroinflammation
